Olfr1505 (MGI:MGI:3031339)
Organism: Mus musculus
Type: Gene Ontology causal activity model

Annotated activities:
- Or9i1b acts causally upstream of or within G protein-coupled receptor signaling pathway [sequence alignment: PMID 14611657]
- Or9i1b acts causally upstream of or within sensory perception of smell [sequence alignment: PMID 14611657]
- Or9i1b has olfactory receptor activity [sequence alignment: PMID 14611657]
Other statements:
- Or9i1b (located in membrane) [sequence alignment: PMID 14611657]